Reaction: H+ + NADPH + O2 + 2-Hydroxycyclohexan-1-one <-> H2O + NADP+ + 6-Hydroxyhexan-6-olide (SABIO-RK)
Pathways: Caprolactam degradation
KEGG Reaction: R03281